Induced dysregulation of ACE2
Key event 1740, AOP-Wiki

Level of organisation: Molecular
Downstream events: Increased Angiotensin II; Increase plasma Ang II

Part of:
- Binding to ACE2 leading to lung fibrosis (AOP 319, as molecular initiating event)
- Inhibition of Angiotensin-converting enzyme 2 leading to liver fibrosis (AOP 383, as molecular initiating event)